Reaction: H2O + Met-Gly-Gly <-> Methionine + Gly-Gly (SABIO-RK)

Lactobacillus helveticus: tripeptide aminopeptidase (EC 3.4.11.4), pepT (Q9L4G1). Source: Purification and molecular characterization of a tripeptidase (PepT) from Lactobacillus helveticus (PMID 10653753).
  - Met-Gly-Gly + H2O => Methionine + Gly-Gly; 37 °C; concentration(Met-Gly-Gly) 0.0005 to 0.01 M, Vmax 1.337 mol s^-1 g^-1, Km(Met-Gly-Gly) 0.0026 M